# hsa-miR-494-5p
Organism: Homo sapiens
Identifier: MIMAT0026607

Regulation collected from pathway and interaction resources:
HNF4A (Hepatocyte nuclear factor 4-alpha) induces transcription of hsa-miR-494-5p [TransmiR; PMID 23775631]
NFKB1 (Nuclear factor NF-kappa-B p105 subunit) induces transcription of hsa-miR-494-5p [TransmiR; PMID 23646886]
SMAD3 (SMAD family member 3) regulates transcription of hsa-miR-494-5p [TransmiR; PMID 24859161]
SMAD4 (SMAD family member 4) induces transcription of hsa-miR-494-5p [TransmiR; PMID 24859161]